IMP biosynthesis via de novo pathway in Brucella suis (strain ATCC 23445 / NCTC 10510)

Class: Purine metabolism

Sub-pathway: 5-amino-1-(5-phospho-D-ribosyl)imidazole from N(2)-formyl-N(1)-(5-phospho-D-ribosyl)glycinamide
Step 1 of 2: Phosphoribosylformylglycinamidine synthase subunit PurL, gene purL (BSUIS_A0876), UniProt B0CLG4, EC 6.3.5.3
  N(2)-formyl-N(1)-(5-phospho-beta-D-ribosyl)glycinamide + L-glutamine + ATP + H2O = 2-formamido-N(1)-(5-O-phospho-beta-D-ribosyl)acetamidine + L-glutamate + ADP + phosphate + H(+) [RHEA:17129]
  Location: Cytoplasm
  Evidence for the pathway: by sequence model
Step 2 of 2: Phosphoribosylformylglycinamidine cyclo-ligase, gene purM (BSUIS_A0741), UniProt B0CL36, EC 6.3.3.1
  2-formamido-N(1)-(5-O-phospho-beta-D-ribosyl)acetamidine + ATP = 5-amino-1-(5-phospho-beta-D-ribosyl)imidazole + ADP + phosphate + H(+) [RHEA:23032]
  Location: Cytoplasm
  Evidence for the pathway: by sequence model

Sub-pathway: 5-amino-1-(5-phospho-D-ribosyl)imidazole-4-carboxamide from 5-amino-1-(5-phospho-D-ribosyl)imidazole-4-carboxylate
Step 1 of 2: Phosphoribosylaminoimidazole-succinocarboxamide synthase, gene purC (BSUIS_A0881), UniProt B0CLG9, EC 6.3.2.6
  5-amino-1-(5-phospho-D-ribosyl)imidazole-4-carboxylate + L-aspartate + ATP = (2S)-2-[5-amino-1-(5-phospho-beta-D-ribosyl)imidazole-4-carboxamido]succinate + ADP + phosphate + 2 H(+) [RHEA:22628]
  Evidence for the pathway: by sequence model

Sub-pathway: 5-formamido-1-(5-phospho-D-ribosyl)imidazole-4-carboxamide from 5-amino-1-(5-phospho-D-ribosyl)imidazole-4-carboxamide (10-formyl THF route)
Step 1 of 1: Bifunctional purine biosynthesis protein PurH, gene purH (BSUIS_B1294), UniProt A9WWU1, EC 2.1.2.3, 3.5.4.10
  (6R)-10-formyltetrahydrofolate + 5-amino-1-(5-phospho-beta-D-ribosyl)imidazole-4-carboxamide = 5-formamido-1-(5-phospho-D-ribosyl)imidazole-4-carboxamide + (6S)-5,6,7,8-tetrahydrofolate [RHEA:22192]
  IMP + H2O = 5-formamido-1-(5-phospho-D-ribosyl)imidazole-4-carboxamide [RHEA:18445]
  Evidence for the pathway: by sequence model

Sub-pathway: IMP from 5-formamido-1-(5-phospho-D-ribosyl)imidazole-4-carboxamide
Step 1 of 1: Bifunctional purine biosynthesis protein PurH, gene purH (BSUIS_B1294), UniProt A9WWU1, EC 2.1.2.3, 3.5.4.10
  (6R)-10-formyltetrahydrofolate + 5-amino-1-(5-phospho-beta-D-ribosyl)imidazole-4-carboxamide = 5-formamido-1-(5-phospho-D-ribosyl)imidazole-4-carboxamide + (6S)-5,6,7,8-tetrahydrofolate [RHEA:22192]
  IMP + H2O = 5-formamido-1-(5-phospho-D-ribosyl)imidazole-4-carboxamide [RHEA:18445]
  Evidence for the pathway: by sequence model
